A lipid-related gene of Arabidopsis thaliana (LIPID MAPS Proteome Database).

Pathway: Protein modification; protein ubiquitination.
Similarity: Contains 1 F-box domain. {ECO:0000305}.
Subcellular Location: Nucleus {ECO:0000250}.
Subunit: Part of a SCF (SKP1-cullin-F-box) protein ligase complex. May interact with auxin and auxin-responsive proteins (By similarity). {ECO:0000250}.
GO function: auxin binding (ISS); inositol hexakisphosphate binding (ISS)
GO process: auxin-activated signaling pathway (ISS); athwayPprotein ubiquitination (IEA)
GO component: SCF ubiquitin ligase complex (ISS); nucleus (IEA)
Domains: F-box domain

The entry described above is AFB5, auxin F-box protein 5 (Arabidopsis thaliana).